MNXR203701: reaction in the MetaNetX namespace

Reaction: N-glycoloylneuraminate (MNXM1106131) + phosphate (MNXM9) = N-glycoloylneuraminate 9-phosphate (MNXM1412315) + H2O (WATER)
Mass and charge balanced.
Compounds:
- N-glycoloylneuraminate (MNXM1106131; chebi:29025), C11H18NO10, charge -1, SMILES O=C(CO)N[C@H]1[C@H]([C@H](O)[C@H](O)CO)OC(O)(C(=O)[O-])C[C@@H]1O
- phosphate (MNXM9; chebi:43474), HO4P, charge -2, SMILES [H]OP(=O)([O-])[O-]
- N-glycoloylneuraminate 9-phosphate (MNXM1412315; chebi:232623), C11H17NO13P, charge -3, SMILES O=C(CO)N[C@H]1[C@H]([C@H](O)[C@H](O)COP(=O)([O-])[O-])OC(O)(C(=O)[O-])C[C@@H]1O
- H2O (WATER; mnx:WATER), H2O, charge 0, SMILES [H]O[H]

The same reaction in each source database:
- Rhea 83303: N-glycoloylneuraminate 9-phosphate + H2O = N-glycoloylneuraminate + phosphate
